One subsystem of Curated model of A. baumannii ATCC 19606 (BioModels MODEL2406250008), a genome-scale metabolic model of Acinetobacter baumannii ATCC 19606 = CIP 70.34 = JCM 6841: 5 reactions and 6 genes.

1. L-Kynurenine hydrolase, EC 3.7.1.3
   L-Kynurenine + H2O → Anthranilate + L-Alanine  (cytoplasm)
   Genes: PROKKA_02669

2. 3-Hydroxy-L-kynurenine hydrolase, EC 3.7.1.3
   3-Hydroxy-L-kynurenine + H2O ⇌ 3-Hydroxyanthranilate + L-Alanine  (cytoplasm)
   Genes: PROKKA_02669

3. 3-(Indol-3-yl)pyruvate carboxy-lyase [(2-indol-3-yl)acetaldehyde-forming], EC 4.1.1.43, 4.1.1.74
   Indolepyruvate → Indole-3-acetaldehyde + CO2  (cytoplasm)
   Genes: PROKKA_02121

4. Indole-3-acetaldehyde:NAD+ oxidoreductase, EC 1.2.1.3
   Indole-3-acetaldehyde + NAD+ + H2O → Indole-3-acetate + NADH + H+  (cytoplasm)
   Genes: PROKKA_03701 or PROKKA_02119 or PROKKA_02541 or PROKKA_00219

5. 5-Hydroxyindoleacetaldehyde:NAD+ oxidoreductase, EC 1.2.1.3
   5-Hydroxyindoleacetaldehyde + NAD+ + H2O → 5-Hydroxyindoleacetate + NADH + H+  (cytoplasm)
   Genes: PROKKA_03701 or PROKKA_02119 or PROKKA_02541 or PROKKA_00219

Subsystem: Tryptophan metabolism; rn01100 Metabolic pathways